Type: protein
Organism: Homo sapiens

Targets:
1. [this protein] down-regulates the activity of PKA (protein family) by binding. PMID 10604473
2. [this protein] down-regulates the activity of PP1 (protein family) by binding. PMID 10604473
3. [this protein] down-regulates the activity of PPP1CA by binding. PMID 10604473
4. [this protein] down-regulates the activity of PPP1CB by binding. PMID 10604473
5. [this protein] down-regulates the activity of PPP1CC by binding. PMID 10604473

Regulator: PPP1R1B
Identifier: Q9UD71
Protein name: Protein phosphatase 1 regulatory subunit 1B